MNXR154852: Transport of 3-Ureidopropionate

Reaction: 2 Na(+) [side 1] + chloride [side 1] + 3-(carbamoylamino)propanoate [side 1] = 2 Na(+) [side 2] + chloride [side 2] + 3-(carbamoylamino)propanoate [side 2]
Mass and charge balanced. Transport between compartments.
Compounds:
- Na(+) (MNXM27; chebi:29101), Na, charge 1, SMILES [Na+]
- chloride (MNXM735978; chebi:17996), Cl, charge -1, SMILES [Cl-]
- 3-(carbamoylamino)propanoate (MNXM802; chebi:11892), C4H7N2O3, charge -1, SMILES NC(=O)NCCC(=O)[O-]

The same reaction in each source database:
- BiGG BALAPAT1tc2 (Transport of 3-Ureidopropionate): Chloride [cytosol] + 2 Sodium [cytosol] + N-Carbamoyl-beta-alanine [cytosol] = Chloride [extracellular] + 2 Sodium [extracellular] + N-Carbamoyl-beta-alanine [extracellular]
- VMH BALAPAT1tc2: 2 Sodium [extracellular] + Chloride [extracellular] + N-carbamoyl-beta-alaninate [extracellular] => 2 Sodium [cytosol] + Chloride [cytosol] + N-carbamoyl-beta-alaninate [cytosol]
